# Lipid A export ATP-binding/permease protein msbA (msbA, b0914, UniProt P60752)

Organism: Escherichia coli K-12 MG1655
EC: 7.5.2.6
Location: Cell inner membrane; Multi-pass membrane protein
General function: Involved in nucleotide binding
Specific function: Involved in lipid A export and possibly also in glycerophospholipid export and for biogenesis of the outer membrane. Transmembrane domains (TMD) form a pore in the inner membrane and the ATP-binding domain (NBD) is responsible for energy generation

## Reactions
Lipid A-core + Adenosine triphosphate + Water => Adenosine diphosphate + Phosphate + Hydrogen ion + Lipid A-core + ADP
Adenosine triphosphate + core oligosaccharide lipid A + Water => ADP + Hydrogen ion + Phosphate + core oligosaccharide lipid A
Adenosine triphosphate + Water + cold adapted KDO(2)-lipid (A) => ADP + Hydrogen ion + Phosphate + cold adapted KDO(2)-lipid (A)

## Metabolites
Adenosine triphosphate; ADP; Hydrogen ion; KDO(2)-lipid IV(A); KDO2-Lipid A; Lipid A; Lipid A-core; PA(16:0/16:0); PE(14:0/14:0); PG(10:0(3-OH)/10:0(3-OH)); PG(10:0(3-OH)/10:0); PG(10:0(3-OH)/12:0(3-OH)); PG(10:0(3-OH)/12:0); PG(10:0(3-OH)/14:0(3-OH)); PG(10:0(3-OH)/14:0); PG(10:0(3-OH)/15:0); PG(10:0(3-OH)/15:0cyclo); PG(10:0(3-OH)/16:0); PG(10:0(3-OH)/16:1(9Z)); PG(10:0(3-OH)/17:0cycw7c); PG(10:0(3-OH)/18:1(9Z)); PG(10:0(3-OH)/19:0cycv8c); PG(10:0(3-OH)/19:iso); PG(10:0/10:0(3-OH)); PG(10:0/12:0(3-OH)); PG(10:0/14:0(3-OH)); PG(10:0/19:iso); PG(12:0(3-OH)/10:0(3-OH)); PG(12:0(3-OH)/10:0); PG(12:0(3-OH)/12:0(3-OH)); PG(12:0(3-OH)/12:0); PG(12:0(3-OH)/14:0(3-OH)); PG(12:0(3-OH)/14:0); PG(12:0(3-OH)/15:0); PG(12:0(3-OH)/15:0cyclo); PG(12:0(3-OH)/16:0); PG(12:0(3-OH)/16:1(9Z)); PG(12:0(3-OH)/17:0cycw7c); PG(12:0(3-OH)/18:1(9Z)); PG(12:0(3-OH)/19:0cycv8c); PG(12:0(3-OH)/19:iso); PG(12:0/10:0(3-OH)); PG(12:0/12:0(3-OH)); PG(12:0/12:0); PG(12:0/14:0(3-OH)); PG(12:0/19:iso); PG(14:0(3-OH)/10:0(3-OH)); PG(14:0(3-OH)/10:0); PG(14:0(3-OH)/12:0(3-OH)); PG(14:0(3-OH)/12:0); PG(14:0(3-OH)/14:0(3-OH)); PG(14:0(3-OH)/14:0); PG(14:0(3-OH)/15:0); PG(14:0(3-OH)/15:0cyclo); PG(14:0(3-OH)/16:0); PG(14:0(3-OH)/16:1(9Z)); PG(14:0(3-OH)/17:0cycw7c); PG(14:0(3-OH)/18:1(9Z)); PG(14:0(3-OH)/19:0cycv8c); PG(14:0(3-OH)/19:iso); PG(14:0/10:0(3-OH)); PG(14:0/12:0(3-OH)); PG(14:0/14:0(3-OH)); PG(14:0/14:0); PG(14:0/19:iso); PG(14:1(7Z)/14:1(7Z)); PG(15:0/10:0(3-OH)); PG(15:0/12:0(3-OH)); PG(15:0/14:0(3-OH)); PG(15:0/19:iso); PG(15:0cyclo/10:0(3-OH)); PG(15:0cyclo/12:0(3-OH)); PG(15:0cyclo/14:0(3-OH)); PG(15:0cyclo/19:iso); PG(16:0/10:0(3-OH)); PG(16:0/12:0(3-OH)); PG(16:0/14:0(3-OH)); PG(16:0/16:0); PG(16:0/19:iso); PG(16:1(9Z)/10:0(3-OH)); PG(16:1(9Z)/12:0(3-OH)); PG(16:1(9Z)/14:0(3-OH)); PG(16:1(9Z)/16:1(9Z)); PG(16:1(9Z)/19:iso); PG(17:0cycw7c/10:0(3-OH)); PG(17:0cycw7c/12:0(3-OH)); PG(17:0cycw7c/14:0(3-OH)); PG(17:0cycw7c/19:iso); PG(18:0/18:0); PG(18:1(11Z)/18:1(11Z)); PG(18:1(9Z)/10:0(3-OH)); PG(18:1(9Z)/12:0(3-OH)); PG(18:1(9Z)/14:0(3-OH)); PG(18:1(9Z)/19:iso); PG(19:0cycv8c/10:0(3-OH)); PG(19:0cycv8c/12:0(3-OH)); PG(19:0cycv8c/14:0(3-OH)); PG(19:0cycv8c/19:iso); PG(19:iso/10:0(3-OH)); PG(19:iso/10:0); PG(19:iso/12:0(3-OH)); PG(19:iso/12:0); PG(19:iso/14:0(3-OH)); PG(19:iso/14:0); PG(19:iso/15:0); PG(19:iso/15:0cyclo); PG(19:iso/16:0); PG(19:iso/16:1(9Z)); PG(19:iso/17:0cycw7c); PG(19:iso/18:1(9Z)); PG(19:iso/19:0cycv8c); PG(19:iso/19:iso); PGP(12:0/12:0); PGP(14:0/14:0); PGP(14:1(7Z)/14:1(7Z)); PGP(16:0/16:0); PGP(16:1(9Z)/16:1(9Z)); PGP(18:0/18:0); PGP(18:1(11Z)/18:1(11Z)); Phosphate; Water

## Gene Ontology
Component: cell part; integral to membrane; intrinsic to membrane; membrane part
Function: active transmembrane transporter activity; adenyl nucleotide binding; adenyl ribonucleotide binding; ATP binding; ATPase activity; ATPase activity, coupled to transmembrane movement of substances; binding; catalytic activity; hydrolase activity; hydrolase activity, acting on acid anhydrides; hydrolase activity, acting on acid anhydrides, in phosphorus-containing anhydrides; nucleoside binding; nucleoside-triphosphatase activity; nucleotide binding; P-P-bond-hydrolysis-driven transmembrane transporter activity; primary active transmembrane transporter activity; purine nucleoside binding; pyrophosphatase activity; transmembrane transporter activity; transporter activity
Process: establishment of localization; lipid transport; transmembrane transport; transport

## References
PMID 9278503, PMID 11546864, PMID 17185584, PMID 15919996, PMID 12119303, PMID 11278265, PMID 16738553, PMID 8094880, PMID 8905232, PMID 8809774, PMID 9575204